YNCH0003C (SGD:S000006740)
GO-CAM causal activity model. Organism: Saccharomyces cerevisiae S288C.

Annotated activities:
- YNCH0003C acts in translational elongation [curator inference: PMID 9023104]
- YNCH0003C has triplet codon-amino acid adaptor activity [match to sequence model: PMID 9023104]
Other statements:
- YNCH0003C (located in cytosol) [curator inference: PMID 9023104]